One subsystem of Published model iMO1056, a genome-scale metabolic model of Pseudomonas aeruginosa PAO1: 1 reaction and 1 gene.
The model file names no subsystems; reactions are grouped by the subsystem or pathway that their identifiers have in BiGG, VMH, KEGG or MetaCyc, so a group may be only a fragment of its pathway.

- 5-amino-1-(5-phospho-D-ribosyl)imidazole + ATP + CO2 + H2O => 5-amino-1-(5-phospho-D-ribosyl)imidazole-4-carboxylate + ADP + 2 H+ + Phosphate in the cytosol. phosphoribosylaminoimidazole carboxylase (ATP-dependent), encoded by purK [PA5425].

Subsystem: Purine metabolism (De novo)